# low-density lipoprotein receptor
KEGG ortholog K12473
Symbol: LDLR

Pathways:
Virion - Hepatitis viruses (map03272)
Endocytosis (map04144)
map04900 (map04900)
Ovarian steroidogenesis (map04913)
Aldosterone synthesis and secretion (map04925)
Cortisol synthesis and secretion (map04927)
Cushing syndrome (map04934)
Bile secretion (map04976)
Cholesterol metabolism (map04979)
Toxoplasmosis (map05145)
Hepatitis C (map05160)
Lipid and atherosclerosis (map05417)

Diseases:
Familial hypercholesterolemia (H00155)
Hyperlipoproteinemia type IIa (H01383)
Hyperlipidemia (H01635)
Atherosclerosis (H02505)

Functional classification:
KEGG Orthology (KO) > Brite Hierarchies > Protein families: genetic information processing > Membrane trafficking
Membrane trafficking > Endocytosis > Clathrin-mediated endocytosis > Low-density lipoprotein receptor (LDLR) family proteins

Genes in model organisms:
Homo sapiens (human): LDLR
Mus musculus (house mouse): Ldlr
Rattus norvegicus (rat): Ldlr
Danio rerio (zebrafish): ldlra

Cross-references:
GO: 0005041

References:
Martinez-Olivan J et al. LDL receptor/lipoprotein recognition: endosomal weakening of ApoB and ApoE binding to the convex face of the LR5 repeat. FEBS J 281:1534-46 (2014) doi:10.1111/febs.12721
Hoffer MJ et al. The mouse low density lipoprotein receptor gene: cDNA sequence and exon-intron structure. Biochem Biophys Res Commun 191:880-6 (1993) PMID:8466528
